1-20:0-2-18:3-phosphatidylcholine (cpd25210) in ModelSEED biochemistry

formula C46H86NO8P, charge 0, mass 811.0; SMILES CC/C=C\C/C=C\C/C=C\CCCCCCCC(=O)O[C@H](COC(=O)CCCCCCCCCCCCCCCCCCC)COP(=O)([O-])OCC[N+](C)(C)C; InChIKey ZDCCXTFOQDDLSE-LITWNLNFSA-N

Synonyms: 1-eicosanoyl-2-(9Z,12Z, 15Z-octadecatrienoyl)-sn-glycero-3-phosphocholine; 1-icosanoyl-2-(9Z,12Z, 15Z-octadecatrienoyl)-sn-glycero-3-phosphocholine; 20:0-18:3-PC; phosphatidylcholine (1-20:0-2-18:3)

MetaCyc CPD-8373

Formed in:
- H2O [inside] + ATP [inside] + 1-20:0-2-18:3-phosphatidylcholine [inside] => ADP [inside] + Phosphate [inside] + H+ [inside] + 1-20:0-2-18:3-phosphatidylcholine [outside] (rxn18301, EC 3.6.3.1)